hydrogen oxidation II (aerobic, NAD) (MetaCyc pathway; reactions matched in BKMS-react)

- hydrogen dehydrogenase (EC 1.12.1.2); hydrogen dehydrogenase [NAD(P)+] (EC 1.12.1.5); ferredoxin hydrogenase (EC 1.12.7.2); hydrogenase (acceptor) (EC 1.12.99.6) [Escherichia coli K-12 hyaB, hybC, hyaA, hybO]: H2 + NAD+ = H+ + NADH
   note: natural substrates
   ids: KEGG R00700; MetaCyc HYDROGEN-DEHYDROGENASE-RXN,RXN-13947_WOP; BRENDA BR40491
Gene names in square brackets are Swiss-Prot proteins with that EC number.